Reaction: N-Succinyl-L-isoleucine <-> N-Succinyl-D-isoleucine (SABIO-RK)
MetaNetX Reaction: MNXR134021

Geobacillus kaustophilus: Acting on amino acids and derivatives (EC 5.1.1), menC (Q5L1G9). Source: Evolution of enzymatic activities in the enolase superfamily: N-succinylamino acid racemase and a new pathway for the irreversible conversion of D- to L-amino acids (PMID 16584181).
  - N-Succinyl-L-isoleucine => N-Succinyl-D-isoleucine; recombinant; pH 7.9, 25 °C; kcat/Km(N-Succinyl-L-isoleucine) 9400 ± 800 M^-1 s^-1, Km(N-Succinyl-L-isoleucine) 0.0037 ± 0.0008 M, kcat 35 ± 2 s^-1